A KEGG ortholog group

Pathways:
Ribosome (map03010)
Coronavirus disease - COVID-19 (map05171)

Functional classification:
KEGG Orthology (KO) > Brite Hierarchies > Protein families: genetic information processing > Ribosome
Ribosome > Ribosomal proteins > Eukaryotes > Small subunit
Ribosomal proteins [br01610.html] > Ribosomal proteins in prokaryotes and eukaryotes

The ortholog described above: small subunit ribosomal protein S11e
KEGG ortholog K02949
Symbol: RP-S11e, RPS11

Genes in model organisms:
Homo sapiens (human): RPS11
Mus musculus (house mouse): Rps11
Drosophila melanogaster (fruit fly): RpS11
Caenorhabditis elegans (nematode): rps-11
Saccharomyces cerevisiae (budding yeast): RPS11B, RPS11A
Arabidopsis thaliana (thale cress): EMB1080, AT4G30800, RPS11-BETA
Rattus norvegicus (rat): Rps11
Danio rerio (zebrafish): rps11b, rps11
Schizosaccharomyces pombe (fission yeast): rps1102, rps1101
Oryza sativa japonica (Japanese rice): 4336317, 4336975, 4336976, 4343620, 4344935, 9271697

Cross-references:
COG: COG0186
GO: 0022627

References:
Vladimirov SN et al. Characterization of the human small-ribosomal-subunit proteins by N-terminal and internal sequencing, and mass spectrometry. Eur J Biochem 239:144-9 (1996) PMID:8706699
